MNXR119407: reaction in the MetaNetX namespace

Reaction: 2-or-3 phospho-D-glycerate (MNXM147745) + a [protein]-Npi-phospho-L-histidine (MNXM31974) = Protein histidine (MNXM3704) + (2R)-2,3-bisphosphoglycerate (MNXM892)
Not balanced or not checked.

The same reaction in each source database:
- MetaCyc RXN-15509: a [protein]-L-histidine + 2,3-diphospho-D-glycerate <=> a [protein]-Npi-phospho-L-histidine + 2-or-3 phospho-D-glycerate
- MetaCyc RXN-15512: a [protein]-Npi-phospho-L-histidine + 2-or-3 phospho-D-glycerate <=> a [protein]-L-histidine + 2,3-diphospho-D-glycerate
